Automatic matches of the figure's words to Homo sapiens gene names (unchecked): YWHAQ, NES

Caption: Model for NES masking- and competition-mediated regulation of nuclear export. 14–3–3 and TEAD recognition sites in the N-terminus of TAZ are in close proximity. Binding of TEAD blocks the function of the NES and might limit access of 14–3–3, thereby switching off export (left). Various regulatory inputs impeding TEAD–TAZ interaction are indicated by “question mark” (see Discussion); the NES remains accessible, leading to nuclear exit (right). The input of the Hippo pathway (on S89 phosphorylation) is indicated
Paper: Mediated nuclear import and export of TAZ and the underlying molecular requirements. Michael Kofler, et al. Nat Commun. 2018;9:4966. PMC6251892, F9
Pathway figure: Model for NES masking- and competition-mediated regulation of nuclear export
